Mechanisms of action of abiraterone, apalutamide, enzalutamide, and darolutamide
LC-MS/MS Method for Therapeutic Drug Monitoring of Abiraterone, Darolutamide, Apalutamide, Enzalutamide, and Metabolites in Prostate Cancer Patients. Bianca Posocco, et al. Int J Mol Sci. 2026 Apr;27(7). PMC13073828, F1

Schematic representation of the mechanisms of action of abiraterone, apalutamide, enzalutamide, and darolutamide. Red crosses denote the sites of action of abiraterone, whereas green crosses indicate the targets of the other androgen receptor pathway inhibitors (ARPIs). AR: androgen receptor; Shp: Heat Shock Protein; DHT: dihydrotestosterone
